Candidate Homo sapiens genes, from OCR of the figure and alias matching: CYP27A1, NPC1, LRRC15, IGKV3D-15, CNTF, CCL2, DICER1

Caption: Merged network of IFN-γ- and IFN-α-responsive DEGs involved in microglial activation, anti-viral response, activation of T-lymphocytes, and chemotaxis of T-lymphocytes. (A,C) Interferon-mediated neuroinflammation pathways display lower levels in the cerebral cortex (CTX) when compared to the cerebellum (CRB), both in Npc1−/− (A) and wildtype mice (C). (B,D) The same pathways were upregulated in Npc1−/− mice, both in cerebellum, and cerebral cortex (D), indicating that, while pathway activation differences in these tissues are not disease-specific, they are upregulated in both tissues in NPC
Paper: Differential Interferon Signaling Regulation and Oxidative Stress Responses in the Cerebral Cortex and Cerebellum Could Account for the Spatiotemporal Pattern of Neurodegeneration in Niemann–Pick Disease Type C. Andrew J. Tolan, et al. Genes (Basel). 2024 Jan;15(1). PMC10815326, F2
Pathway figure: Merged network of IFN-Gamma- and IFN-Alpha-responsive DEGs involved in microglial activation, anti-viral response, activation of T-lymphocytes, and chemotaxis of T-lymphocytes
